Relations of Homo sapiens ADCYAP1R1 in Comparative Toxicogenomics Database, through Pathway Commons
Pathway Commons computed the links between genes from records about chemicals. Many just mean that two genes share a chemical or a treatment in the cited papers.

ADCYAP1R1 catalyses a step that precedes the step catalysed by AGT [PMID 19926922, 28235592]; AKR1C2 [PMID 11158055, 19926922]; AKR1C3 [PMID 19010312, 19926922, 20036328, 25463305]; AKR1C4 [PMID 11158055, 19926922]; AKR1D1 [PMID 18624455, 19926922]; CGA [PMID 18401014, 19228890, 19603415, 19926922, 20610540, 25016925 and 3 more]; CXCL8 [PMID 15780010, 19926922]; FSHB [PMID 15967414, 16837613, 17954979, 19228890, 19926922, 20660033 and 2 more]; INHBA [PMID 19926922, 20660033]; LHB [PMID 15525572, 15967414, 16303614, 16522735, 17379658, 17760987 and 8 more]; SRD5A1 [PMID 19926922, 23183084, 25463305]; TGFB1 [PMID 18635743, 19926922].
ADCYAP1R1 changes the state of ABCG5 [PMID 17055487, 19926922]; ABCG8 [PMID 17055487, 19926922]; AHR [PMID 10478797, 19926922]; AR [PMID 12676605, 17021048, 17804755, 19926922, 20438827]; BID [PMID 19926922, 22615136, 23482746]; CASP3 [PMID 19926922, 23482746]; CDK2 [PMID 18850315, 19926922]; CDKN1A [PMID 18850315, 19926922]; CDKN1B [PMID 18850315, 19926922]; CHRNA4 [PMID 11517245, 19926922]; CHRNB2 [PMID 11517245, 19926922]; CRH [PMID 19926922, 20702571]; CRHR1 [PMID 19926922, 20702571]; CYP17A1 [PMID 14522586, 19926922]; CYP2C9 [PMID 19926922, 21768169]; EDN1 [PMID 19926922, 21795739]; ESR2 [PMID 19913605, 19926922]; FOXO1 [PMID 19926922, 21768169]; G6PC1 [PMID 19926922, 21768169]; GH1 [PMID 15772906, 19926922]; GNRH1 [PMID 10566683, 19926922]; HNF4A [PMID 19926922, 21768169]; HSD17B10 [PMID 19926922, 25526675]; IGF1 [PMID 15809018, 19926922]; IGFBP1 [PMID 19926922, 20085912, 26604029].
ADCYAP1R1 changes the state of IGFBP2 [PMID 15809018, 19926922]; IGFBP3 [PMID 15809018, 19926922]; IL11 [PMID 19926922, 20074812]; IL12A [PMID 19926922, 20130130]; IL12B [PMID 19926922, 20130130]; IL6 [PMID 16134523, 17000234, 19926922, 22546503]; INHBA [PMID 17636213, 19926922]; LEP [PMID 16048798, 19926922]; MMP3 [PMID 16009159, 19926922]; MMP7 [PMID 16009159, 19926922]; NCOA1 [PMID 19926922, 21768169]; NR1I2 [PMID 14613717, 16054614, 19926922, 21291553]; NR1I3 [PMID 19926922, 21768169]; NR3C1 [PMID 16507850, 17509631, 18060946, 19926922]; ORM1 [PMID 8946472, 16901474, 19926922]; ORM2 [PMID 8946472, 19926922]; PCK1 [PMID 19926922, 21768169]; PGR [PMID 1544902, 4375319, 7414049, 14579009, 14667981, 15189034 and 9 more]; PRL [PMID 19926922, 20074812, 26604029, 32004626]; PTK2 [PMID 19926922, 21933904, 23482746]; SHBG [PMID 19926922, 25349334]; TGFB1 [PMID 16403803, 19926922]; VEGFA [PMID 16888808, 19926922].
ADCYAP1R1 controls production of progesterone [PMID 19926922].
ADCYAP1R1 has its expression controlled by NOG [PMID 27188386].
ADCYAP1R1 has its state changed by ABCB1 [PMID 25728017, 28903495]; ALAD [PMID 16341691, 19515364, 20510440, 28903495, 30025905, 30081045]; ALDH2 [PMID 28212632, 28903495]; BACH1 [PMID 28903495, 36096218]; CXCL8 [PMID 25435355, 28238931]; GCLM [PMID 25728017, 28903495]; GSTT1 [PMID 25728017, 28903495]; HECTD4 [PMID 28212632, 28903495]; HSPA1A [PMID 25435355, 31730894]; MT2A [PMID 22005883, 28903495]; MYL2 [PMID 28212632, 28903495]; SLC11A2 [PMID 25483413, 28903495]; SLC4A7 [PMID 17687451, 28903495]; STIM1 [PMID 24953315, 28903495]; TRPC1 [PMID 24953315, 28903495]; VDR [PMID 19515364, 20692022, 23433214, 28903495].
ADCYAP1R1 is affected by 17beta-hydroxy-5alpha-androstan-3-one [PMID 17254854]; Delta(9)-tetrahydrocannabinol [PMID 29691375]; acrylamide [PMID 32763439]; benzo[a]pyrene [PMID 25435355, 27901495]; benzo[e]pyrene [PMID 30157460]; bis(2-ethylhexyl) phthalate [PMID 31163220]; bisphenol A [PMID 31601247]; dorsomorphin [PMID 27188386]; endocannabinoid [PMID 30102254]; entinostat [PMID 26272509, 27188386]; exemestane [PMID 17254854]; haloperidol [PMID 27900577]; hydrazines; lead(0) [PMID 28903495]; mercury dibromide [PMID 26272509, 27188386]; methapyrilene [PMID 30157460]; methylmercury chloride [PMID 28001369]; olanzapine [PMID 27900577]; p-chloromercuribenzoic acid [PMID 26272509, 27188386]; panobinostat [PMID 26272509, 27188386]; sodium arsenite [PMID 28589171]; trichostatin A [PMID 24935251]; valproic acid [PMID 23179753, 24935251, 27188386, 29154799]; vorinostat [PMID 26272509, 27188386].